STRAP: innate immunity interactions
Curated in InnateDB. Organism: Homo sapiens.

BMI1 interacts with STRAP (physical association). coimmunoprecipitation, epithelial cell, prostate gland, PMID 24457600; affinity chromatography technology, PMID 24457600
Phosphorylation of STRAP by MAP3K5 (phosphorylation reaction; MAP3K5 as enzyme, STRAP as enzyme target). in-gel kinase assay, PMID 19880523
STRAP interacts with MAP3K5 (physical association). coimmunoprecipitation, epithelial cell, embryonic kidney cell line, PMID 19880523
STRAP interacts with MMP28 (transcriptional regulation; MMP28 dna). pull down, epithelial cell, cervical cancer cell line, PMID 20144149
STRAP interacts with Stat3 (physical association). pull down, epithelial cell, embryonic kidney cell line, PMID 24013128